L-methionine biosynthesis via de novo pathway in Geobacillus kaustophilus

Class: Amino-acid biosynthesis

Sub-pathway: O-acetyl-L-homoserine from L-homoserine
Step 1 of 1: Homoserine O-acetyltransferase, gene metAA, UniProt A0A0D8BWP6, EC 2.3.1.31
  L-homoserine + acetyl-CoA = O-acetyl-L-homoserine + CoA [RHEA:13701] PMID:28581482
  Location: Cytoplasm
  Function: Transfers an acetyl group from acetyl-CoA to L-homoserine, forming acetyl-L-homoserine.
  Evidence for the pathway: by sequence model
